Pathway: thiamine diphosphate biosynthesis
Organism: Shewanella baltica (strain OS155 / ATCC BAA-1091)

Class: Cofactor biosynthesis

Member: Thiazole synthase, gene thiG (Sbal_2026), UniProt A3D465, EC 2.8.1.10
  [ThiS sulfur-carrier protein]-C-terminal-Gly-aminoethanethioate + 2-iminoacetate + 1-deoxy-D-xylulose 5-phosphate = [ThiS sulfur-carrier protein]-C-terminal Gly-Gly + 2-[(2R,5Z)-2-carboxy-4-methylthiazol-5(2H)-ylidene]ethyl phosphate + 2 H2O + H(+) [RHEA:26297]
  Location: Cytoplasm
  Function: Catalyzes the rearrangement of 1-deoxy-D-xylulose 5-phosphate (DXP) to produce the thiazole phosphate moiety of thiamine. Sulfur is provided by the thiocarboxylate moiety of the carrier protein ThiS. In vitro, sulfur can be provided by H(2)S.
  Evidence for the pathway: by sequence model
Member: tRNA sulfurtransferase, gene thiI (Sbal_1362), UniProt A3D2B7, EC 2.8.1.4
  [ThiI sulfur-carrier protein]-S-sulfanyl-L-cysteine + a uridine in tRNA + 2 reduced [2Fe-2S]-[ferredoxin] + ATP + H(+) = [ThiI sulfur-carrier protein]-L-cysteine + a 4-thiouridine in tRNA + 2 oxidized [2Fe-2S]-[ferredoxin] + AMP + diphosphate [RHEA:24176]
  [ThiS sulfur-carrier protein]-C-terminal Gly-Gly-AMP + S-sulfanyl-L-cysteinyl-[cysteine desulfurase] + AH2 = [ThiS sulfur-carrier protein]-C-terminal-Gly-aminoethanethioate + L-cysteinyl-[cysteine desulfurase] + A + AMP + 2 H(+) [RHEA:43340]
  Location: Cytoplasm
  Function: Catalyzes the ATP-dependent transfer of a sulfur to tRNA to produce 4-thiouridine in position 8 of tRNAs, which functions as a near-UV photosensor. Also catalyzes the transfer of sulfur to the sulfur carrier protein ThiS, forming ThiS-thiocarboxylate. This is a step in the synthesis of thiazole, in the thiamine biosynthesis pathway. The sulfur is donated as persulfide by IscS.
  Evidence for the pathway: by sequence model
